ZNF2: innate immunity interactions
Curated in InnateDB. Organism: Homo sapiens.

ZNF2 interacts with APP (physical association). protein array, PMID 21832049